IKZF1 (IKAROS family zinc finger 1)
Homo sapiens, PhosphoSitePlus regulatory sites

Protein type: C2H2-type zinc finger protein; DNA-binding; Transcription factor
UniProt: Q13422

Modified sites with a known effect (7):
- K58 sumoylation: RVVASNVkVETQSDE | process: carcinogenesis, induced; cell growth, induced | PMID 27315244
- K241 sumoylation: GTLYPVIkEETNHSE | process: carcinogenesis, induced; cell growth, induced | PMID 27315244
- S361 phosphorylation: LAEGTPRsNHSAQDS | function: molecular association, regulation; intracellular localization | process: cell differentiation, induced; transcription, induced | other binding: DNA (induced) | note: induces transcription of DNAJC6, EIF4e3, TNFAIP8L2; nuclear localization | PMID 23071339
- S364 phosphorylation: GTPRSNHsAQDSAVE | function: molecular association, regulation; intracellular localization | process: cell differentiation, induced; transcription, induced | other binding: DNA (induced) | note: induces transcription of DNAJC6, EIF4e3, TNFAIP8L2; nuclear localization | PMID 23071339
- S391 phosphorylation: SEREASPsNSCQDST | process: cell cycle regulation; cell growth, induced | PMID 27026320
- S393 phosphorylation: REASPSNsCQDSTDT | process: cell cycle regulation; cell growth, induced | PMID 27026320
- K429 sumoylation: ARNGLSLkEEHRAYD | process: carcinogenesis, induced; cell growth, induced | PMID 27315244
